Pathway figure: Network analysis of inflammatory genes modulated in response to V3000 and V3034 infections in spleen
Paper: Differential host gene responses from infection with neurovirulent and partially-neurovirulent strains of Venezuelan equine encephalitis virus. Paridhi Gupta, et al. BMC Infect Dis. 2017;17:309. PMC5405508, F7
Possible Homo sapiens genes, matched automatically to the figure's text: LGALS3, CCL5, PSMB9, PSMB8, RHOA, FPR2, PSME1, ANXA2, SOCS1, HSPD1, HLA-A

Caption: Network analysis of inflammatory genes modulated in response to V3000 and V3034 infections in spleen. Genes significantly modulated against (a) V3000 and (b) V3034 infection in the spleen were used to perform in silico network analysis using the Ingenuity Pathway analysis software. V3000 infection resulted in increased inflammation by upregulating the genes associated with activation of myeloid cells, antigen presenting cells, phagocytes/macrophages and leukocytes unlike V3034, which only resulted in activation of leukocytes at 24 h pi. Legends: : leads to activation, : effect not predicted, : upregulated, : downregulated, : not expressed; intensity of the color is directly proportional to the level of modulation
